Relations of Homo sapiens GNMT in Comparative Toxicogenomics Database, through Pathway Commons
This database curates links between chemicals and genes. Its gene-to-gene pairs are inferred by rule, often only because both genes are linked to the same chemical, so the cited papers may not show a direct effect.

GNMT catalyses a step that follows the step catalysed by CYP1A2 [PMID 19146867, 20707407, 36442682]; CYP1B1 [PMID 19146867, 36442682]; CYP3A4 [PMID 19146867, 20707407].
GNMT is affected by 17beta-estradiol [PMID 20106945, 32145629]; 17beta-hydroxy-17-methylestra-4,9,11-trien-3-one [PMID 17010675]; 17beta-hydroxy-5alpha-androstan-3-one [PMID 29581250]; 2,3,7,8-tetrachlorodibenzodioxine [PMID 16054898, 18796159, 19770486, 20106945, 21215274, 21632981 and 2 more]; 2-palmitoylglycerol [PMID 37199045]; 3-chloropropane-1,2-diol [PMID 35690182]; 3-methylcholanthrene [PMID 22100608]; Dioxins [PMID 22100608]; Lasiocarpine [PMID 32234424, 35690182]; MeIQx [PMID 20816883, 22100608]; N(alpha)-methyl-L-tryptophan [PMID 31054353]; N-Nitrosopyrrolidine [PMID 32234424, 35690182]; O-methyleugenol [PMID 32234424, 35690182]; PhIP [PMID 22100608]; aflatoxin B1 [PMID 14600272, 19770486, 20106945, 22100608, 27153756, 32234424 and 2 more]; aristolochic acid A [PMID 33212167]; benzo[a]pyrene [PMID 19770486, 20106945, 22100608, 27901495, 32234424, 33411230 and 1 more]; bisphenol A [PMID 21786754, 27101439, 30903817]; calcitriol [PMID 21592394]; cisplatin [PMID 27392435]; clothianidin [PMID 35690182]; copper(II) sulfate [PMID 19549813, 19789285]; cyclosporin A [PMID 20106945, 25562108]; cylindrospermopsin [PMID 23726867]; dicrotophos [PMID 28302478].
GNMT is affected by endosulfan [PMID 26159488]; enzalutamide [PMID 29581250]; ethanol [PMID 35690182]; fenofibrate [PMID 25572481]; leflunomide [PMID 28988120]; methapyrilene [PMID 35690182]; methyl methanesulfonate [PMID 22100608]; paracetamol [PMID 18346771, 26690555, 29067470, 29246445]; perfluorononanoic acid [PMID 32588087]; perfluorooctane-1-sulfonic acid [PMID 18692542, 36864359]; picoxystrobin [PMID 33512557]; pirinixic acid [PMID 16221962, 17164430, 19162173, 20813756, 35690182]; quercetin [PMID 21632981]; senecionine [PMID 26100227]; sodium arsenite [PMID 29301061]; tebuconazole [PMID 30458266]; testosterone [PMID 21592394]; troglitazone [PMID 25572481]; urethane [PMID 28818685].